Reaction: 9'-hydroxyabscisic acid + an oxidized flavin + H2O = 2-cis-(+)-abscisate + a reduced flavin + O2
Not balanced or not checked.
Compounds:
- 9'-hydroxyabscisic acid (MNXM39479; chebi:85162), C15H20O5, charge 0, SMILES CC1=CC(=O)C[C@@](C)(CO)[C@@]1(O)/C=C/C(C)=C\C(=O)O
- an oxidized flavin (MNXM729100; chebi:60531), C12H8N4O2*, charge -1, SMILES [*]N1C2=CC(C)=C(C)C=C2N=C2C(=O)[N-]C(=O)N=C21
- H2O (WATER; mnx:WATER), H2O, charge 0, SMILES [H]O[H]
- 2-cis-(+)-abscisate (MNXM725931; chebi:37569), C15H19O4, charge -1, SMILES CC1=CC(=O)CC(C)(C)[C@@]1(O)/C=C/C(C)=C\C(=O)[O-]
- a reduced flavin (MNXM728238; chebi:62787), C12H11N4O2*, charge 0, SMILES [*]N1C2=CC(C)=C(C)C=C2NC2=C1NC(=O)NC2=O
- O2 (MNXM735438; chebi:15379), O2, charge 0, SMILES O=O

The same reaction in each source database:
- MetaCyc: 2-cis-abscisate + a reduced [NADPH-hemoprotein reductase] + dioxygen => 9'-hydroxyabscisate + an oxidized [NADPH-hemoprotein reductase] + H2O

Names: abscesic acid 9'-hydroxylase
EC numbers: 1.14.14
Source identifiers: MetaCyc RXN-16460
MetaNetX MNXR120105
